Regulon: CadR regulon
Organism: Corynebacterium aurimucosum ATCC 700975
Source: RegPrecise 3
Regulator type: Transcription factor
Regulation mode: repressor
Size: 2 genes in 1 operons
Method: comparative genomics reconstruction; positions are relative to the first gene's start codon
Biological process: Cadmium resistance
Effector: Cadmium, ion (Cd2+)
Regulator family: ArsR
Regulator locus tag: cauri_2487
Regulog: CadR - Corynebacteriaceae

Regulated operons:
Operon cadR-cadA
  Sites: TTCAGTGCATTTTGAA at -46 (score 4.5); TTCAGCGCACGTTGTA at -27 (score 5.3); TTCAGTACATGCTGAC at -8 (score 5.7)
  cadR (cauri_2487): Predicted cadmium resistance transcriptional regulator CdrR, ArsR family
  cadA (cauri_2488): Predicted cadmium-transporting ATPase
